Possible Homo sapiens genes, matched automatically to the figure's text: MYD88, TLR3, TLR4, NOD1, NOD2, TRAF6, TLR7, IRF3, IRF7, IL1B

Caption: Pathogens are recognized by the host APCs through TLRs, which induce intracellular signaling mainly through two adapter molecules, myeloid differentiation factor 88 (MyD88) or Toll/interleukin-1 receptor domain-containing adapter inducing IFN-β (TRIF). While MyD88 is used by most TLRs, the TRIF pathway can be exclusively induced by TLR4 and TLR3. The MyD88 pathway strongly induces NF-κB activation and pro-inflammatory cytokine secretion associated with pathogen clearance []. The TRIF pathway, on the other hand, induces type I IFNs and slower NF-κB activation [,]. On the other hand, pathogens can be recognized by NLRs in the cytosol, which assemble a protein complex named inflammasome to activate caspase-1. Activated caspase-1 induces cellular apoptosis and promotes secretion of IL-1β and IL-18.
Paper: The role of Innate Immunity in the Host Defense Against intestinal Bacterial Pathogens. John Sotolongo, et al. Curr Infect Dis Rep. ;14(1):15-23. PMC3273847, F1
Pathway figure: Innate Immunity in the Host Defense Against intestinal Bacterial Pathogens
